ITGA11: pathway-derived functional interactions
Reactome functional interaction network. Organism: Homo sapiens.

- ITGA11 acts on [catalysis, same complex] FYN.
- ITGA11 is acted on by [catalysis, same complex, shared input] PTK2, PTK2B.
- ITGA11 is functionally linked, without direction, to [same complex, shared input] ACTB, ACTBL2, ACTG1, ACTN1, ACTN2, ACTN4, CAV1, COL10A1, COL11A1, COL11A2, COL12A1, COL13A1, COL14A1, COL15A1, COL16A1, COL17A1, COL1A1, COL1A2, COL20A1, COL27A1, COL2A1, COL3A1, COL4A1, COL4A2, COL4A3, COL4A4, COL4A5, COL4A6, COL5A1, COL5A2, COL5A3, COL6A1, COL6A2, COL6A3, COL8A1, COL8A2, COL9A1, COL9A2, COL9A3, FLNA, FLNB, FN1, LAMA1, LAMA2, LAMA3, LAMA4, LAMA5, LAMB1, LAMB2, LAMB3, LAMB4, LAMC1, LAMC2, LAMC3, NTN4, VCL.
- ITGA11 is functionally linked, without direction, to [same complex] ITGB1, ITGB2, ITGB4, ITGB5, ITGB6, ITGB7, ITGB8, ITGBL1.
- ITGA11 is functionally linked, without direction, to [shared input] LIMS1, PARVA, PARVB.